Elmod3, Atg14, Fip200, Atg5, Atg7 mouse PMID:26764600
Organism: Mus musculus
Type: Gene Ontology causal activity model

Activities:
1. activity of Atg14 [PMID 26764600]
   occurs in: myeloid cell [PMID 26764600]
   is causally upstream of or within innate immune response [PMID 26764600]
2. activity of Atg14 [PMID 26764600]
   occurs in: myeloid cell [PMID 26764600]
   is causally upstream of or within defense response to virus [PMID 26764600]
3. activity of Rb1cc1 [PMID 26764600]
   occurs in: myeloid cell [PMID 26764600]
   is causally upstream of or within innate immune response [PMID 26764600]
4. activity of Rb1cc1 [PMID 26764600]
   occurs in: myeloid cell [PMID 26764600]
   is causally upstream of or within defense response to virus [PMID 26764600]
5. activity of Atg5 [PMID 26764600]
   occurs in: myeloid cell [PMID 26764600]
   is causally upstream of or within innate immune response [PMID 26764600]
6. activity of Atg5 [PMID 26764600]
   occurs in: myeloid cell [PMID 26764600]
   is causally upstream of or within defense response to virus [PMID 26764600]
7. activity of Atg7 [PMID 26764600]
   occurs in: myeloid cell [PMID 26764600]
   is causally upstream of or within innate immune response [PMID 26764600]
8. activity of Atg7 [PMID 26764600]
   occurs in: myeloid cell [PMID 26764600]
   is causally upstream of or within defense response to virus [PMID 26764600]
9. activity of Epg5 [PMID 26764600]
   occurs in: lung [PMID 26764600]
   is causally upstream of or within innate immune response [PMID 26764600]
10. activity of Epg5 [PMID 26764600]
   occurs in: lung [PMID 26764600]
   is causally upstream of or within anatomical structure homeostasis [PMID 26764600]
11. activity of Epg5 [PMID 26764600]
   occurs in: lung [PMID 26764600]
   is causally upstream of or within mucosal immune response [PMID 26764600]
12. activity of Epg5 [PMID 26764600]
   occurs in: lung [PMID 26764600]
   is causally upstream of or within cytokine production involved in immune response [PMID 26764600]
13. activity of Epg5 [PMID 26764600]
   occurs in: macrophage [PMID 26764600]
14. activity of Epg5 [PMID 26764600]
   is causally upstream of or within defense response to virus [PMID 26764600]
15. activity of Epg5 [PMID 26764600]
   is causally upstream of or within gene expression [PMID 26764600]

Gene products: Atg14, Atg5, Atg7, Epg5, Rb1cc1